Data on one enzyme class from the literature (BRENDA) (part 3 of 5)
Natural substrates and products in Rattus norvegicus: GlcNAc(Man)5GlcNAc + 2 H2O -> GlcNAc(Man)3GlcNAc + 2 alpha-D-mannose (natural substrate, involved in the processing of N-linked oligosaccharides) [Moremen 1991a]; biosynthesis of complex-type N-linked oligosaccharides of glycoproteins [Tulsiani 1982a]; function in Golgi membranes: presumably glycopolymer metabolism [Tulsiani 1977]; asparagine-linked glycoprotein biosynthesis [Tulsiani 1982b]; involved in asparagine-linked oligosaccharide processing [Moremen 1986]; required in the maturation of asparagine-linked oligosaccharides in the Golgi complex [Moremen 1985]; Man II catalyzes the final hydrolytic step in the N-glycan maturation pathway acting as the committed step in the conversion of high mannose to complex type structures [Moremen 1991b]; Manalpha(1-6)[Manalpha(1-3)]Manalpha(1-6)[GlcNAcbeta(1-2)Manalpha(1-3)]Manbeta(1-4)GlcNAcbeta(1-4)GlcNAc + 2 H2O -> Manalpha(1-6)[GlcNAcbeta(1-2)Manalpha(1-3)]Manbeta(1-4)GlcNAcbeta(1-4)GlcNAc + 2 alpha-D-mannose (involved in N-glycan maturation, acts after GlcNAc transferase I to remove 2 mannose residues to form GlcNAc(Man)3(GlcNAc)2 prior to extension into complex N-glycans) [Igdoura 1999]
Substrates and products in Rattus norvegicus: 4-nitrophenyl alpha-D-mannoside + H2O -> 4-nitrophenol + alpha-D-mannose [Moremen 1991a, Tulsiani 1977, Tulsiani 1982b, Tulsiani 1985, Moremen 1986, Baron 1990]; GlcNAc(Man)5GlcNAc + 2 H2O -> GlcNAc(Man)3GlcNAc + 2 alpha-D-mannose [Moremen 1991a, Elbein 1991]; domain structure [Moremen 1991a, Moremen 1991b]; (Man)6GlcNAc + H2O -> ? (rate at 2% of GlcNAc(Man)5GlcNAc hydrolysis) [Tulsiani 1982a]; (Man)7GlcNAc + H2O -> ? (rate at 3% of GlcNAc(Man)5GlcNAc hydrolysis) [Tulsiani 1982a]; (Man)8GlcNAc + H2O -> ? (rate at 5% of GlcNAc(Man)5GlcNAc hydrolysis) [Tulsiani 1982a]; (Man)9GlcNAc + H2O -> ? (rate at 6.4% of GlcNAc(Man)5GlcNAc hydrolysis) [Tulsiani 1982a]; 4-nitrophenyl alpha-D-mannoside + H2O -> 4-nitrophenol + alpha-D-mannose (rate at 23.5% of GlcNAc(Man)5GlcNAc hydrolysis) [Tulsiani 1982a]; D-Manalpha(1-6)(Manalpha(1-3))Manalpha(1-6)(GlcNAcbeta(1-2)Manalpha(1-3))Manbeta(1-4)GlcNAcbeta(1-4)GlcNAc + H2O -> D-Manalpha(1-6)(GlcNAcbeta(1-2)Manalpha(1-3))Manbeta(1-4)GlcNAcbeta(1-4)GlcNAc + alpha-D-mannose [Tulsiani 1982a, Moremen 2002]; GlcNAc(Man)5GlcNAc + 2 H2O -> GlcNAc(Man)3GlcNAc + 2 alpha-D-mannose (preferred substrate) [Tulsiani 1982a]; not: (Man)5GlcNAc [Tulsiani 1982a, Tulsiani 1982b]; Manalpha(1-6)[Manalpha(1-3)]Manalpha(1-6)[GlcNAcbeta(1-2)Manalpha(1-3)]Manbeta(1-4)GlcNAcbeta(1-4)GlcNAc + 2 H2O -> Manalpha(1-6)[GlcNAcbeta(1-2)Manalpha(1-3)]Manbeta(1-4)GlcNAcbeta(1-4)GlcNAc + 2 alpha-D-mannose (non-reduced and NaBH4 reduced substrate, removes the alpha-1,3- and alpha-1,6-mannosyl residues with preference for the alpha-1,6-linked mannose residue on the alpha-1,6-linked mannose arm, via GlcNAc(Man)4(GlcNAc)2) [Harpaz 1980]; Manalpha(1-6)[Manalpha(1-3)]Manalpha(1-6)[GlcNAcbeta(1-2)Manalpha(1-3)]Manbeta(1-4)GlcNAcbeta(1-4)GlcNAc-Asn + H2O -> Manalpha(1-6)[GlcNAcbeta(1-2)Manalpha(1-3)]Manbeta(1-4)GlcNAcbeta(1-4)GlcNAc-Asn + alpha-D-mannose (processing of asparagine-linked oligosaccharides by alpha-D-mannosidase dependent on the prior action of UDP-GlcNAc:alpha-D-mannoside beta2-N-acetylglucosaminyltransferase I, removes 2 mannosyl residues, via GlcNAc(Man)4(GlcNAc)2Asn) [Harpaz 1980]; GlcNAc(Man)5GlcNAc + 2 H2O -> GlcNAc(Man)3GlcNAc + 2 alpha-D-mannose (removes the exposed alpha-1,3- and alpha-1,6-mannosyl residues) [Tulsiani 1982b]; not: (Man)9GlcNAc [Tulsiani 1982b]; not: GlcNAc(Man)3GlcNAc [Tulsiani 1982b]; 4-methylumbelliferyl alpha-D-mannoside + H2O -> 4-methylumbelliferone + alpha-D-mannose [Moremen 1986, Moremen 1985, Moremen 1991b]
Substrates and products in Rattus norvegicus: 4-nitrophenyl alpha-D-mannoside + H2O -> 4-nitrophenol + alpha-D-mannose (rat) [Moremen 2002]; Manalpha(1-6)[Manalpha(1-3)]Manalpha(1-6)[GlcNAcbeta(1-2)Manalpha(1-3)]Manbeta(1-4)GlcNAcbeta(1-4)GlcNAc + 2 H2O -> Manalpha(1-6)[GlcNAcbeta(1-2)Manalpha(1-3)]Manbeta(1-4)GlcNAcbeta(1-4)GlcNAc + 2 alpha-D-mannose (acts after GlcNAc transferase I to remove the alpha-1,3- and alpha-1,6-linked mannose residue) [Igdoura 1999]; 2,4-dinitrophenyl alpha-D-mannoside + H2O -> 2,4-dinitrophenol + alpha-D-mannose [Lu 2014]
Metals and ions in Rattus norvegicus: Co2+ (activation) [Tulsiani 1982a, Tulsiani 1977]; Zn2+ (activation) [Tulsiani 1982a, Tulsiani 1977]; not activated by Na+ [Tulsiani 1977]; not activated by Mg2+, Mn2+ [Tulsiani 1977]; Zn2+ [Moremen 2002]
Activators (+) in Rattus norvegicus: 2-mercaptoethanol (activation) [Tulsiani 1977]; ATP (1 mM, 27% activation) [Tulsiani 1977]; bovine serum albumin (0.125 mg/l, 35% activation) [Tulsiani 1977]; CMP (1 mM, 25% activation) [Tulsiani 1977]; dithiothreitol (activation) [Tulsiani 1977]; fucose (250 mM, 15-20% activation) [Tulsiani 1977]; not activated by glucose, galactose, AMP, ADP, GMP, GDP, GTP, CDP, CTP, UMP, UDP, UTP, cAMP, cGMP [Tulsiani 1977]
Inhibitors (-) in Rattus norvegicus: swainsonine [Moremen 1991a, Elbein 1991, Moremen 1991b, Moremen 2002, Lu 2014]; Cu2+ (1 mM, 91-93% inhibition; strong) [Tulsiani 1982a]; Fe2+ (1 mM, 70-76% inhibition; strong) [Tulsiani 1982a]; Fe3+ (less potent inhibitor than Fe2+ and Cu2+, 1 mM, 24-30% inhibition) [Tulsiani 1982a]; not inhibited by Co2+, Zn2+; not inhibited by EDTA; not inhibited by Tris-Cl, iodoacetamide, alpha-methylmannoside; not inhibited by Tris-maleate [Tulsiani 1982a]; p-chloromercuriphenylsulfonate [Tulsiani 1982a]; Cu2+ (strong) [Tulsiani 1977]; Fe2+ (strong) [Tulsiani 1977]; mannose (250 mM, 30% inhibition) [Tulsiani 1977]; not inhibited by chelating agents, 0.1 mM 1,10-phenanthroline, 1 mM 2,2'-dipyridyl, 250 mM glucose, 250 mM galactose; not inhibited by EDTA; not inhibited by Mn2+, Mg2+ [Tulsiani 1977]; p-chloromercuriphenylsulfonate (1 mM, 80% inhibition) [Tulsiani 1977]; 1,4-Dideoxy-1,4-imino-D-mannitol [Elbein 1991, Moremen 2002]; Mannostatin A (cyclopentanol structure containing thiomethyl and amino functional groups, in vivo and in vitro) [Elbein 1991]; not inhibited by N-acetylmannostatin A [Elbein 1991]; swainsonine (200 nM, 50% inhibition; i.e. (1S,2R,8R,8aR)-1,2,8-trihydroxyoctahydroindolizidine; very strong) [Tulsiani 1982b]; swainsonine (200 nM, 50% inhibition; kinetics, in vivo and in vitro, partially reversible depending on inhibitor concentration) [Tulsiani 1985]; Cu2+ [Moremen 1985]; not inhibited by Tris-maleate [Moremen 1985]
KM in Rattus norvegicus: 40 mM for 4-nitrophenyl alpha-D-mannoside (intact 124 kDa Man II and chymotrypsin-cleaved 110 kDa catalytic subunit) [Moremen 1991a]; 30 mM for 4-nitrophenyl alpha-D-mannoside [Tulsiani 1977]
Specific activity in Rattus norvegicus: 6.75 µmol/min/mg (intact 124 kDa Man II) [Moremen 1991a]; 7.03 µmol/min/mg (chymotrypsin-cleaved soluble 110 kDa catalytic subunit) [Moremen 1991a]; 1.425 µmol/min/mg (4-nitrophenyl alpha-D-mannoside as substrate) [Tulsiani 1982a]; 3.1 µmol/min/mg (pH 5.5, 37°C) [Tulsiani 1977]
Expression in Rattus norvegicus: down-regulated (the expression of mRNA is inhibited in cerebral and cerebellar tissues by swainsonine in Oxytropis kansuensis) [Lu 2014]
Localisation in Rattus norvegicus: Golgi membrane (integral membrane protein, hydrophilic catalytic domain is anchored to the lumenal face of Golgi membranes through an NH2-terminal hydrophobic membrane-anchoring domain) [Moremen 1991a]; Golgi membrane [Tulsiani 1982a, Tulsiani 1977, Harpaz 1980, Tulsiani 1982b, Tulsiani 1985, Baron 1990, Moremen 1991b]; Golgi membrane (topology study: integral membrane protein with lumenal orientation, hydrophilic catalytic domain is bound to an integral hydrophobic membrane anchoring domain through a proteolytically sensitive linkage) [Moremen 1986]; Golgi apparatus [Moremen 1985, Moremen 2002, Chida 2008, Lu 2014]; Golgi membrane (liver) [Moremen 1985]; microsome [Baron 1990]; Golgi membrane (type II transmembrane enzyme, subcompartmental localization, mainly over medial saccules of the Golgi stack) [Igdoura 1999]; cytoplasm (hepatocytes cultured in dexamethason-supplemented medium) [Chida 2008]; specific granule (hepatocytes cultured in colchicine-containing medium) [Chida 2008]
Source tissue in Rattus norvegicus: liver [Moremen 1991a, Tulsiani 1982a, Tulsiani 1977, Elbein 1991, Harpaz 1980, Tulsiani 1982b, Tulsiani 1985, Moremen 1986, Baron 1990]; liver (rat) [Moremen 1985, Moremen 1991b, Moremen 2002]; NRK cell (normal kidney cells) [Baron 1990]; tissue distribution of Man II mRNA [Moremen 1991b]; epididymis (clear cells in all epdididymal regions, not in principal cells) [Igdoura 1999]; Leydig cell (in the Golgi apparatus) [Igdoura 1999]; Sertoli cell (in the Golgi apparatus) [Igdoura 1999]; testis (in the Golgi apparatus of Sertoli and Leydig cells) [Igdoura 1999]; hepatocyte (fetal) [Chida 2008]; brain (the enzyme is lowly expressed in the molecular layer of the cerebral cortex and hippocampal layers, and highly expressed in other areas of the brain) [Lu 2014]; cerebellum [Lu 2014]; cerebral cortex [Lu 2014]; hippocampus [Lu 2014]
Post-translational modification in Rattus norvegicus: glycoprotein [Moremen 1991a, Moremen 1985, Moremen 1991b]; glycoprotein (presumably) [Tulsiani 1977]
Subunits in Rattus norvegicus: dimer (2 * 124000, intact enzyme, SDS-PAGE) [Moremen 1991a]; dimer (2 * 110000, chymotrypsin-cleaved catalytic subunit, SDS-PAGE) [Moremen 1991a]; dimer (disulfide-linked homodimer) [Moremen 1991a, Baron 1990]; tetramer (4 * 75000-80000, enzyme exists also in a relatively stable 150 kDa dimeric form, SDS-PAGE) [Tulsiani 1977]; x * 110000 + x * 14000, 110 kDa proteolytically resistant, hydrophilic catalytic domain and 14 kDa hydrophobic membrane anchoring domain, generated by mild chymotrypsin digest, SDS-PAGE [Moremen 1986]; x * 124000, intact subunit, SDS-PAGE [Moremen 1986, Moremen 1985]; dimer (2 * 128000, SDS-PAGE) [Baron 1990]
Molecular weight in Rattus norvegicus: 110000 Da (2 * 110000, chymotrypsin-cleaved catalytic subunit, SDS-PAGE) [Moremen 1991a]; 124000 Da (2 * 124000, intact enzyme, SDS-PAGE) [Moremen 1991a]; 230000 Da (chymotrypsin-cleaved 110 kDa catalytic subunit, gel filtration) [Moremen 1991a]; 285000 Da (intact enzyme, gel filtration) [Moremen 1991a]; 110000 Da (sucrose density gradient centrifugation) [Tulsiani 1977]; 295000 Da (tetrameric form, gel filtration) [Tulsiani 1977]; 14000 Da (x * 110000 + x * 14000, 110 kDa proteolytically resistant, hydrophilic catalytic domain and 14 kDa hydrophobic membrane anchoring domain, generated by mild chymotrypsin digest, SDS-PAGE) [Moremen 1986]; 110000 Da (x * 110000 + x * 14000, 110 kDa proteolytically resistant, hydrophilic catalytic domain and 14 kDa hydrophobic membrane anchoring domain, generated by mild chymotrypsin digest, SDS-PAGE) [Moremen 1986]; 124000 Da (x * 124000, intact subunit, SDS-PAGE) [Moremen 1986, Moremen 1985]; 128000 Da (2 * 128000, SDS-PAGE) [Baron 1990]
pH optimum in Rattus norvegicus: 5.5 (4-nitrophenyl alpha-D-mannoside hydrolysis) [Tulsiani 1982a]; 5.8 ((Man)8GlcNAc as substrate) [Tulsiani 1982a]; 5.5 [Tulsiani 1977, Moremen 1991b]; 5.5 (assay at) [Tulsiani 1982b, Tulsiani 1985]
pH range in Rattus norvegicus: 4.2-6 (pH 4.2: about half-maximal activity, pH 6: about 80% of maximal activity) [Tulsiani 1977]
Temperature optimum in Rattus norvegicus: 37 °C (assay at) [Tulsiani 1982a, Tulsiani 1977, Harpaz 1980, Tulsiani 1982b, Tulsiani 1985, Moremen 1985, Baron 1990]
pI in Rattus norvegicus: 5.8 (pH 3 to 10 gradient, isoelectric focusing) [Tulsiani 1977]
pH stability in Rattus norvegicus: 4 (1 h, at 37°C, inactivation, 1 mM ZnCl2 partially stabilizes) [Tulsiani 1982a]; 6 (1 h, at 37°C, 30% loss of activity) [Tulsiani 1982a]; 8 (1 h, at 37°C, stable) [Tulsiani 1982a]; 4-6 (unstable at 37°C, no activity below pH 4) [Tulsiani 1977]; 7-9 (stable at 37°C) [Tulsiani 1977]
Thermal stability in Rattus norvegicus: 37 °C (24 h, in 100 mM sodium acetate buffer, pH 5.8, 30-50% loss of activity) [Tulsiani 1982a]; 50 °C (3 h, about 30% loss of activity, 4-nitrophenyl alpha-D-mannoside or (Man)9GlcNAc as substrate) [Tulsiani 1982a]; 37 °C (stable at pH 7-9, unstable at acidic pH-values, Zn2+ stabilizes) [Tulsiani 1977]; 40 °C (and below, 15 min stable, rapid inactivation above, Zn2+ or 0.125 mg/l bovine serum albumin stabilizes) [Tulsiani 1977]
Stability in Rattus norvegicus: freezing and thawing greatly enhances the rate of cleavage of the intact enzyme [Moremen 1991a]; ultrafiltration, even in the presence of PMSF at 0°C, results in a slow conversion of the intact enzyme to the 110 kDa degradation product, the catalytic domain, which itself is extremely stable [Moremen 1991a]; 4-nitrophenyl alpha-D-mannoside stabilizes [Tulsiani 1977]; requires presence of detergent, 0.1% Triton X-100, to maintain enzyme in soluble form [Tulsiani 1977]; stable to repeated freeze-thawing cycles [Tulsiani 1977]; enzyme retains full activity after incubation with chymotrypsin or other proteases that cleave the enzyme into catalytic and membrane-anchoring domains, a decrease in activity occurs with a corresponding cleavage of the catalytic subunit to a MW 105000 species [Moremen 1986]
Storage in Rattus norvegicus: 4°C, intact enzyme, several weeks, stable [Moremen 1991a]; 2-4°C, 10 mM potassium phosphate buffer, pH 7.2, 1% Triton X-100, 4 weeks, 20% loss of activity [Tulsiani 1982a]; 5°C or frozen, 0.1 M potassium phosphate buffer, pH 7.2, Triton X-100, 30 days, 20% loss of activity [Tulsiani 1977]; frozen, at least 2 months, stable [Tulsiani 1977]
Purification in Rattus norvegicus: intact 124 kDa Man II and chymotrypsin-cleaved soluble 110 kDa catalytic subunit [Moremen 1991a]; 20fold [Tulsiani 1982a]; 97fold [Tulsiani 1977]
Natural substrates and products in Spodoptera frugiperda: asparagine-linked glycoprotein biosynthesis [Ren 1997]; study of biosynthesis and processing of alpha-mannosidase III [Francis 2002]; alpha-mannosidase III probably provides an alternate N-glycan processing pathway in Sf-9 cells [Kawar 2001]
Substrates and products in Spodoptera frugiperda: 4-nitrophenyl alpha-D-mannoside + H2O -> 4-nitrophenol + alpha-D-mannose [Altmann 1995, Ren 1997]; not: (Man)5(GlcNAc)2 [Altmann 1995, Ren 1997]; pyridylaminated D-Manalpha(1-6)(Manalpha(1-3))Manalpha(1-6)(GlcNAcbeta(1-2)Manalpha(1-3))Manbeta(1-4)GlcNAcbeta(1-4)GlcNAc + H2O -> pyridylaminated D-Manalpha(1-6)(GlcNAcbeta(1-2)Manalpha(1-3))Manbeta(1-4)GlcNAcbeta(1-4)GlcNAc + alpha-D-mannose [Altmann 1995]; Manalpha(1-6)[Manalpha(1-3)]Manalpha(1-6)[GlcNAcbeta(1-2)Manalpha(1-3)]Manbeta(1-4)GlcNAcbeta(1-4)GlcNAc + 2 H2O -> Manalpha(1-6)[GlcNAcbeta(1-2)Manalpha(1-3)]Manbeta(1-4)GlcNAcbeta(1-4)GlcNAc + 2 alpha-D-mannose [Ren 1997]; alpha-mannosidase III hydrolyzes (Man)5-9(GlcNAc)2, not: GlcNAc(Man)5(GlcNAc)2 [Francis 2002, Kawar 2001]; pyridylaminated (Man)5(GlcNAc)2 + H2O -> pyridylaminated (Man)3(GlcNAc)2 + alpha-D-mannose (alpha-mannosidase III) [Francis 2002, Kawar 2001]; 4-nitrophenyl alpha-D-mannoside + H2O -> 4-nitrophenol + alpha-D-mannose (alpha-mannosidase III) [Kawar 2001]; pyridylaminated (Man)5(GlcNAc)2 + H2O -> pyridylaminated (Man)3(GlcNAc)2 + alpha-D-mannose (via a (Man)4(GlcNAc)2 intermediate) [Kawar 2001]
Metals and ions in Spodoptera frugiperda: no metal ion requirement [Altmann 1995, Ren 1997]; not activated by Ca2+ [Altmann 1995, Ren 1997]; not activated by Mg2+, Mn2+ [Altmann 1995, Ren 1997]; not activated by Zn2+ [Ren 1997]; not activated by Co2+ [Ren 1997]; not activated by Sr2+ [Ren 1997]; Co2+ (alpha-mannosidase III, cobalt-dependent) [Francis 2002, Kawar 2001]; Co2+ (activation) [Kawar 2001]; Mn2+ (alpha-mannosidase III, activates to a lesser extend than Co2+) [Kawar 2001]; Ni2+ (alpha-mannosidase III, little activation) [Kawar 2001]
Inhibitors (-) in Spodoptera frugiperda: Cu2+ [Altmann 1995]; EDTA [Altmann 1995]; swainsonine [Altmann 1995]; 1-deoxymannojirimycin (0.4 mM, 50% inhibition) [Ren 1997]; Cu2+ (0.1 mM, 90% inhibition of GlcNAc(Man)5(GlcNAc)2 hydrolysis, 0.01 mM, 50% inhibition of 4-nitrophenyl alpha-D-mannoside hydrolysis; strong) [Ren 1997]; not inhibited by EDTA [Ren 1997]; swainsonine (20 nM, 50% inhibition) [Ren 1997]; Zn2+ (10 mM: 40% inhibition, 2.5 mM: no inhibition) [Ren 1997]; effect of tunicamycin and castanospermine on the production of the 3 forms of alpha-mannosidase III [Francis 2002]; EDTA (alpha-mannosidase III, 1 mM, 90% inhibition of 4-nitrophenyl alpha-D-mannoside hydrolysis, 5 mM, complete inhibition of (Man)5(GlcNAc)2-PA hydrolysis) [Kawar 2001]; swainsonine (alpha-mannosidase III, IC50: 10 nM) [Kawar 2001]; Zn2+ (alpha-mannosidase III) [Kawar 2001]
IC50 in Spodoptera frugiperda: 0.00001 mM for swainsonine (alpha-mannosidase III, IC50: 10 nM) [Kawar 2001]
Localisation in Spodoptera frugiperda: Golgi membrane [Ren 1997]; extracellular (at least 3 forms of alpha-mannosidase III, the smallest form accumulates in the extracellular fraction) [Francis 2002]; Golgi apparatus (alpha-mannosidase III) [Francis 2002]; Golgi membrane (alpha-mannosidase III, integral membrane glycoprotein with type II topology) [Kawar 2001]
Source tissue in Spodoptera frugiperda: SF-21 cell (baculovirus-infected IPLB-SF-21AE cells) [Ren 1997]
Post-translational modification in Spodoptera frugiperda: glycoprotein (alpha-mannosidase III is initially synthesized as a high-mannose glycoprotein precursor, its N-glycans are trimmed as it is transported to the Golgi apparatus, N-glycosylation is required for the production of active enzyme) [Francis 2002]; study of biosynthesis and processing of alpha-mannosidase III [Francis 2002]; proteolytic modification (a subpopulation of Golgi alpha-mannosidase III appears to be proteolytically cleaved and is secreted in enzymically active form) [Francis 2002]; glycoprotein (integral membrane glycoprotein) [Kawar 2001]
Subunits in Spodoptera frugiperda: dimer (2 * 120000, SDS-PAGE) [Ren 1997]; dimer (disulfide-linked homodimer) [Ren 1997]; x * 150000, intact glutathione S-transferase-tagged secreted form of SfManIII, SDS-PAGE [Kawar 2001]
Molecular weight in Spodoptera frugiperda: 120000 Da (2 * 120000, SDS-PAGE) [Ren 1997]; 240000 Da (PAGE under nonreducing conditions) [Ren 1997]; 150000 Da (x * 150000, intact glutathione S-transferase-tagged secreted form of SfManIII, SDS-PAGE) [Kawar 2001]
pH optimum in Spodoptera frugiperda: 6 (non-reduced GlcNAc(Man)5(GlcNAc)2 hydrolysis) [Ren 1997]; neutral pH-optimum [Francis 2002]; 6.5-6.7 [Kawar 2001]
pH range in Spodoptera frugiperda: 5.5-6.7 (alpha-mannosidase III activity is negligible at pH 5.5, increases at pH 5.7-5.9, decreases at pH 6.1 and rises to a plateau at pH 6.5-6.7) [Kawar 2001]
Temperature optimum in Spodoptera frugiperda: 37 °C (assay at) [Altmann 1995, Ren 1997, Kawar 2001]
Stability in Spodoptera frugiperda: freezing inactivates column-bound glutathione S-transferase-tagged secreted form of SfManIII [Kawar 2001]
Storage in Spodoptera frugiperda: 4°C, column-bound glutathione S-transferase-tagged secreted form of SfManIII, at least 1 week, stable [Kawar 2001]
Cloning in Spodoptera frugiperda: alpha-mannosidase III cDNA is cloned [Kawar 2001]
Purification in Spodoptera frugiperda: 353fold [Ren 1997]; glutathione S-transferase-tagged secreted form of SfManIII [Kawar 2001]
Natural substrates and products in Vigna radiata: asparagine-linked glycoprotein biosynthesis [Pan 1992]; GlcNAc(Man)5GlcNAc + 2 H2O -> GlcNAc(Man)3GlcNAc + 2 alpha-D-mannose (natural substrate, involved in the processing of N-linked oligosaccharides) [Tropea 1990]
Substrates and products in Vigna radiata: (Man)3GlcNAc + H2O -> ? (poor substrate) [Kaushal 1989, Kaushal 1990]; GlcNAc(Man)5GlcNAc + 2 H2O -> GlcNAc(Man)3GlcNAc + 2 alpha-D-mannose (strict substrate specificity; product: final product, via GlcNAc(Man)4GlcNAc) [Kaushal 1989]; not: Glc3(Man)9GlcNAc [Kaushal 1989, Kaushal 1990]; not: (Man)9GlcNAc [Kaushal 1989, Kaushal 1990]; not: (Man)5GlcNAc [Kaushal 1989, Kaushal 1990]; GlcNAc(Man)5GlcNAc + 2 H2O -> GlcNAc(Man)3GlcNAc + 2 alpha-D-mannose [Pan 1992, Tropea 1990]; 4-methylumbelliferyl alpha-D-mannoside + H2O -> 4-methylumbelliferone + alpha-D-mannose [Kaushal 1990]; 4-nitrophenyl alpha-D-mannoside + H2O -> 4-nitrophenol + alpha-D-mannose [Kaushal 1990, Tropea 1990, Altmann 1995]; GlcNAc(Man)5GlcNAc + 2 H2O -> GlcNAc(Man)3GlcNAc + 2 alpha-D-mannose (excellent substrate, removes the alpha-1,3- and alpha-1,6-mannosyl residues with preference for the alpha-1,6-linkage; product: final product, via GlcNAc(Man)4GlcNAc) [Kaushal 1990]; GlcNAc(Man)5GlcNAc + 2 H2O -> GlcNAc(Man)3GlcNAc + 2 alpha-D-mannose (excellent substrate, removes the alpha-1,3- and alpha-1,6-mannosyl residues with preference for the alpha-1,6-linkage; product: product structure: GlcNAcManalpha(1-3)(Manalpha(1-6))ManbetaGlcNAc) [Kaushal 1990]; pyridylaminated D-Manalpha(1-6)(Manalpha(1-3))Manalpha(1-6)(GlcNAcbeta(1-2)Manalpha(1-3))Manbeta(1-4)GlcNAcbeta(1-4)GlcNAc + H2O -> pyridylaminated D-Manalpha(1-6)(GlcNAcbeta(1-2)Manalpha(1-3))Manbeta(1-4)GlcNAcbeta(1-4)GlcNAc + alpha-D-mannose (via the intermediate product GlcNAc(Man)4(GlcNAc)2, the alpha-1,6-linked mannosyl residue is removed first, then the 1,3-linked) [Altmann 1995]
Metals and ions in Vigna radiata: no metal ion requirement [Kaushal 1990, Altmann 1995]; not activated by Ca2+ [Kaushal 1990, Altmann 1995]; not activated by Zn2+ [Kaushal 1990]; not activated by Co2+ [Kaushal 1990]; not activated by Mg2+, Mn2+ [Kaushal 1990, Altmann 1995]
Activators (+) in Vigna radiata: Triton X-100 (activation, 0.15-0.2%) [Kaushal 1989]; Triton X-100 (25-30% activation, 0.05%) [Kaushal 1990]; Triton X-100 [Altmann 1995]
Inhibitors (-) in Vigna radiata: 1,4-Dideoxy-1,4-imino-D-mannitol [Kaushal 1989]; Cu2+ [Kaushal 1989, Altmann 1995]; not inhibited by castanospermine, deoxynojirimycin; not inhibited by deoxymannojirimycin [Kaushal 1989]; swainsonine [Kaushal 1989, Altmann 1995]; D-mannonolactam amidrazone (broad spectrum mannosidase inhibitor, strong; equally as effective as mannostatin A, IC50: 90-100 nM) [Pan 1992]; Mannostatin A (cyclopentanol structure containing thiomethyl and amino functional groups, in vivo and in vitro; potent inhibitor, equally effective as D-mannonolactam amidrazone) [Pan 1992]; 1,4-Dideoxy-1,4-imino-D-mannitol (much less effective than swainsonine) [Kaushal 1990]; alpha-1,6-linked trisaccharide of mannose (1.5 mM, 40% inhibition) [Kaushal 1990]; Cu2+ (0.2 mM CuCl2, 75% inhibition) [Kaushal 1990]; not inhibited by Co2+, Zn2+; not inhibited by deoxymannojirimycin; not inhibited by EDTA; not inhibited by EGTA, 6-epicastanospermine, 2-episwainsonine, a trisaccharide of mannose residues linked in alpha-1,2-linkages, a tetrasaccharide of mannose with the nonreducing mannose linked in alpha-1,3-linkage to an alpha-1,2-linked trisaccharide of mannose; not inhibited by Mn2+, Mg2+ [Kaushal 1990]; swainsonine (i.e. (1S,2R,8R,8aR)-trihydroxyindolizidine; very strong) [Kaushal 1990]; Mannostatin A (cyclopentanol structure containing thiomethyl and amino functional groups, in vivo and in vitro; very potent inhibitor, competitive, IC50: about 10 nM with 4-nitrophenyl alpha-D-mannoside as substrate, about 90 nM with GlcNAc(Man)5GlcNAc as substrate, equally potent as swainsonine) [Tropea 1990]; not inhibited by N-acetylmannostatin A [Tropea 1990]; swainsonine (very strong) [Tropea 1990]; not inhibited by Mn2+, Mg2+ [Altmann 1995]
IC50 in Vigna radiata: 0.00009-0.0001 mM for D-mannonolactam amidrazone (equally as effective as mannostatin A, IC50: 90-100 nM) [Pan 1992]; 0.00001 mM for Mannostatin A (very potent inhibitor, competitive, IC50: about 10 nM with 4-nitrophenyl alpha-D-mannoside as substrate, about 90 nM with GlcNAc(Man)5GlcNAc as substrate, equally potent as swainsonine) [Tropea 1990]
Localisation in Vigna radiata: microsome [Kaushal 1989, Kaushal 1990, Altmann 1995]
Source tissue in Vigna radiata: seedling [Kaushal 1989, Pan 1992, Kaushal 1990, Tropea 1990, Altmann 1995]
Post-translational modification in Vigna radiata: glycoprotein (presumably an N-linked glycoprotein with high-mannose chains) [Kaushal 1990]
Subunits in Vigna radiata: x * 128000, SDS-PAGE [Kaushal 1989]; x * 125000, SDS-PAGE [Kaushal 1990]
Molecular weight in Vigna radiata: 128000 Da (x * 128000, SDS-PAGE) [Kaushal 1989]; 125000 Da (x * 125000, SDS-PAGE) [Kaushal 1990]
pH optimum in Vigna radiata: 5.8-6.4 [Kaushal 1989]; 6 [Kaushal 1990]
pH range in Vigna radiata: 4.8-7 (about half-maximal activity at pH 4.8 and 7) [Kaushal 1990]
Temperature optimum in Vigna radiata: 37 °C (assay at) [Kaushal 1989, Altmann 1995]
pH stability in Vigna radiata: 6.5 (below, loss of activity) [Kaushal 1989]; 6 (below, high loss of activity within 1 week) [Kaushal 1990]
Stability in Vigna radiata: glycerol stabilizes [Kaushal 1989, Kaushal 1990]
Storage in Vigna radiata: 0-4°C, 10 mM HEPES buffer, pH 7.1, 0.1% Triton X-100, 0.5 mM PMSF, 0.2 mM dithiothreitol, 10% glycerol, at least 2 weeks, stable [Kaushal 1989]; 0-4°C, 10 mM HEPES buffer, pH 7.2, 10% glycerol, several days, stable [Kaushal 1990]; frozen, 10 mM HEPES buffer, pH 7.1, 0.1% Triton X-100, 0.5 mM PMSF, 0.2 mM dithiothreitol, 10% glycerol, at least 2 months, stable [Kaushal 1990]
Purification in Vigna radiata: 1200fold [Kaushal 1990]
Substrates and products in Aspergillus phoenicis: D-Manalpha(1-2)Manalpha(1-3)Manbeta(1-4)GlcNAc + H2O -> ? (NaBH4 reduced, poor substrate) [Amano 1986, Kobata 1987]; D-Manalpha(1-3)Manbeta(1-4)GlcNAc + H2O -> D-Manbeta(1-4)GlcNAc + alpha-D-mannose (NaBH4 reduced, good substrate; product: NaBH4 reduced) [Amano 1986]; D-Manalpha(1-6)Manbeta(1-4)GlcNAcbeta(1-4)GlcNAc + H2O -> D-Manbeta(1-4)GlcNAcbeta(1-4)GlcNAc + alpha-D-mannose (NaBH4 reduced, at lower rate than Manalpha(1-3)Manbeta(1-4)GlcNAc hydrolysis; product: NaBH4 reduced) [Amano 1986]; GlcNAcbeta(1-2)Manalpha(1-6)(Manalpha(1-3))Manbeta(1-4)GlcNAcbeta(1-4)GlcNAc + H2O -> ? (NaBH4 reduced, hydrolysis at equal rate as Manalpha(1-6)(Manalpha(1-3))Manbeta(1-4)GlcNAcbeta(1-4)GlcNAc, galactosyl and sialyl-galactosyl derivatives are substrates, too) [Amano 1986]; GlcNAcbeta(1-6)(GlcNAcbeta(1-2))Manalpha(1-6)(Manalpha(1-3))Manbeta(1-4)GlcNAcbeta(1-4)GlcNAc + H2O -> ? (NaBH4 reduced, rate at 50% of Manalpha(1-6)(Manalpha(1-3))Manbeta(1-4)GlcNAcbeta(1-4)GlcNAc hydrolysis) [Amano 1986]; Manalpha(1-6)(Manalpha(1-3))Manalpha(1-6)(Manalpha(1-3))Manbeta(1-4)GlcNAcbeta(1-4)GlcNAc + H2O -> Manalpha(1-6)(Manalpha(1-3))D-Manalpha(1-6)Manbeta(1-4)GlcNAcbeta(1-4)GlcNAc + alpha-D-mannose (NaBH4 reduced; product: NaBH4 reduced) [Amano 1986]; Manalpha(1-6)(Manalpha(1-3))Manbeta(1-4)GlcNAcbeta(1-4)GlcNAc + H2O -> Manalpha(1-6)Manbeta(1-4)GlcNAcbeta(1-4)GlcNAc + alpha-D-mannose (NaBH4 reduced, cleaves the Manalpha(1-6)Man linkage only after its Manalpha(1-3) residue is removed; product: NaBH4 reduced, no product: Manalpha(1-3)Manbeta(1-4)GlcNAcbeta(1-4)GlcNAc) [Amano 1986]; not: 4-nitrophenyl alpha-mannoside [Amano 1986, Kobata 1987]; not: D-Manalpha(1-6)(Manalpha(1-3))Manalpha(1-6)(GlcNAcbeta(1-4))[GlcNAcbeta(1-4)(GlcNAcbeta(1-2))Manalpha(1-3)]Manbeta(1-4)GlcNAcbeta(1-4)GlcNAc, GlcNAcbeta(1-2)Manalpha(1-3)(Manalpha(1-6))Manbeta(1-4)GlcNAcbeta(1-4)GlcNAc, GlcNAcbeta(1-4)Manalpha(1-3)(Manalpha(1-6))Manbeta(1-4)GlcNAcbeta(1-4)GlcNAc, all sodium borate reduced [Amano 1986]; substrate specificity, hydrolysis mechanism of branched oligosaccharides [Amano 1986]; D-Manalpha(1-3)Manbeta(1-4)GlcNAc + H2O -> D-Manbeta(1-4)GlcNAc + alpha-D-mannose (NaBH4 reduced, good substrate) [Kobata 1987]; Manalpha(1-6)(Manalpha(1-3))Manbeta(1-4)GlcNAcbeta(1-4)GlcNAc + H2O -> Manalpha(1-6)Manbeta(1-4)GlcNAcbeta(1-4)GlcNAc + alpha-D-mannose [Kobata 1987]; not: Manalpha(1-6)(R-Manalpha(1-3))Manbeta(1-4)GlcNAc [Kobata 1987]; R-Manalpha(1-6)(Manalpha(1-3))Manbeta(1-4)GlcNAc + H2O -> ? [Kobata 1987]
Substrates and products in Aspergillus phoenicis: alpha-D-Man-(1,6)-D-Man + H2O -> alpha-D-mannopyranose [Athanasopoulos 2005]; alpha-D-Manp-(1,3)-D-Manp + H2O -> alpha-D-mannopyranose [Athanasopoulos 2005]; alpha-D-Manp-(1,6)-D-Manp + H2O -> alpha-D-mannopyranose [Athanasopoulos 2005]; baker's yeast mannan + H2O -> ? [Athanasopoulos 2005]; p-nitrophenyl-alpha-D-mannopyranoside + H2O -> p-nitrophenol + alpha-D-mannopyranose [Athanasopoulos 2005]
Metals and ions in Aspergillus phoenicis: Ca2+ (strongly activates, 1 mM, 13fold) [Amano 1986, Kobata 1987]; not activated by Zn2+ [Amano 1986]; not activated by Ba2+ [Amano 1986]; not activated by Mg2+, Mn2+ [Amano 1986]; Ca2+ (1 mM) [Athanasopoulos 2005]; does not need Ca2+ or any other metal cofactor of those tested [Athanasopoulos 2005]
Inhibitors (-) in Aspergillus phoenicis: Cu2+ (1 mM, 50% inhibition) [Amano 1986]; not inhibited by EDTA [Amano 1986]; EDTA (10 mM) [Athanasopoulos 2005]; Mn2+ [Athanasopoulos 2005]
KM in Aspergillus phoenicis: 1.25 mM for Manalpha(1,6)(Manalpha(1,3))Manbeta(1,4)GlcNAcbeta(1,4)GlcNAc (NaBH4 reduced) [Amano 1986, Kobata 1987]; 1.25 mM for Manalpha(1,6)(Manalpha(1,3))Manbeta(1,4)GlcNAcbeta(1,4)GlcNAc (pH 5, 37°C) [Amano 1986]; 14 mM for alpha-D-Man-(1,6)-D-Man [Athanasopoulos 2005]
Specific activity in Aspergillus phoenicis: 38000 µmol/min/mg [Amano 1986, Kobata 1987]
Source tissue in Aspergillus phoenicis: mycelium (freeze-dried mixture of mycelium and its culture medium, commercially available as Morushin) [Amano 1986, Kobata 1987]
Molecular weight in Aspergillus phoenicis: 74000 Da (SDS-PAGE) [Athanasopoulos 2005]; 81000 Da (native-PAGE) [Athanasopoulos 2005]; 97000 Da (SDS-PAGE) [Athanasopoulos 2005]; 110000 Da (native-PAGE) [Athanasopoulos 2005]
pH optimum in Aspergillus phoenicis: 5 [Amano 1986, Kobata 1987]
pH range in Aspergillus phoenicis: 3.5-6 (pH 3.5: more than 70% of maximal activity, pH 6: about half-maximal activity) [Amano 1986]; 4-4.5 [Athanasopoulos 2005]
Temperature optimum in Aspergillus phoenicis: 37 °C (assay at) [Amano 1986, Kobata 1987]; 60 °C [Athanasopoulos 2005]
pI in Aspergillus phoenicis: 4.3 (for the first isoform of the enzyme, isoelectric focusing) [Athanasopoulos 2005]; 4.6 (method not mentioned) [Athanasopoulos 2005]; 4.8 (for the second isoform of the enzyme, isoelectric focusing) [Athanasopoulos 2005]
Storage in Aspergillus phoenicis: -20°C or 4°C, 4 months, less than 5% loss of activity [Amano 1986]; -20°C or 4°C, 10 mM sodium acetate buffer, pH 5, with or without CaCl2, 4 months, stable [Kobata 1987]
Purification in Aspergillus phoenicis: 1000fold [Amano 1986]; anion-exchange chromatography, chromatofocusing chromatography, gel filtration [Athanasopoulos 2005]

Enzyme: EC 3.2.1.114: mannosyl-oligosaccharide 1,3-1,6-alpha-mannosidase.
Protein in Rattus norvegicus: male sprague-dawley rats [Moremen 1991a, Moremen 1991b, Igdoura 1999]; male Wistar rats [Tulsiani 1982a, Tulsiani 1977, Tulsiani 1982b]; studied in [Elbein 1991, Harpaz 1980, Tulsiani 1985, Moremen 1986, Moremen 1985, Baron 1990, Moremen 2002, Chida 2008, Lu 2014]
Names used in Rattus norvegicus: Man II [Chida 2008]; mannosidase II [Chida 2008]; Golgi alpha-mannosidase II [Lu 2014]; MAN2A1 [Lu 2014]
Protein in Spodoptera frugiperda: Sf-21 [Altmann 1995]; baculovirus-infected IPLB-SF-21AE [Ren 1997]; at least 3 different forms of ManIII; Sf-9, alpha-mannosidase III [Francis 2002]; Sf-9, alpha-mannosidase III [Kawar 2001]
Protein in Vigna radiata: mung bean [Kaushal 1989, Pan 1992, Kaushal 1990, Tropea 1990, Altmann 1995]
Protein in Aspergillus phoenicis: studied in [Amano 1986, Kobata 1987, Athanasopoulos 2005]
Names used in Aspergillus phoenicis: 1,3(1,6)-alpha-D-mannosidase [Athanasopoulos 2005]; 1,6-alpha-D-mannosidase [Athanasopoulos 2005]

References:
[Moremen 1991a] Moremen, K.W.; Touster, O.; Robbins, P.W. Novel purification of the catalytic domain of golgi alpha-mannosidase II. Characterization and comparison with the intact enzyme (1991), J. Biol. Chem., 266, 16876-16885.
[Tulsiani 1982a] Tulsiani, D.R.P.; Hubbard, S.C.; Robbins, P.W.; Touster, O. alpha-D-Mannosidases of rat liver Golgi membranes. Mannosidase II is the GlcNAcMAN5-cleaving enzyme in glycoprotein biosynthesis and mannosidases Ia and IB are the enzymes converting Man9 precursors to Man5 intermediates (1982), J. Biol. Chem., 257, 3660-3668.
[Tulsiani 1977] Tulsiani, D.R.P.; Opheim, D.J.; Touster, O. Purification and characterization of alpha-D-mannosidase from rat liver golgi membranes (1977), J. Biol. Chem., 252, 3227-3233.
[Amano 1986] Amano, J.; Kobata, A. Purification and characterization of a novel alpha-mannosidase from Aspergillus saitoi (1986), J. Biochem., 99, 1645-1654.
[Kobata 1987] Kobata, A.; Amano, J. alpha-Mannosidases I and II from Aspergillus saitoi (1987), Methods Enzymol., 138, 779-785.
[Kaushal 1989] Kaushal, G.P.; Elbein, A.D. Glycoprotein processing enzymes of plants (1989), Methods Enzymol., 179, 452-475.
[Elbein 1991] Elbein, A.D. Glycosidase inhibitors: inhibitors of N-linked oligosaccharide processing (1991), FASEB J., 5, 3055-3063.
[Pan 1992] Pan, Y.T.; Kaushal, G.P.; Papandreou, G.; Ganem, B.; Elbein, A.D. D-Mannonolactam amidrazone. A new mannosidase inhibitor that also inhibits the endoplasmic reticulum or cytoplasmic alpha-mannosidase (1992), J. Biol. Chem., 267, 8313-8318.
[Harpaz 1980] Harpaz, N.; Schachter, H. Control of glycoprotein synthesis. Processing of asparagine-linked oligosaccharides by one or more rat liver Golgi alpha-D-mannosidases dependent on the prior action of UDP-N-acetylglucosamine: alpha-D-mannoside beta 2-N-acetylglucosaminyltransferase I (1980), J. Biol. Chem., 255, 4894-4902.
[Tulsiani 1982b] Tulsiani, D.R.P.; Harris, T.M.; Touster, O. Swainsonine inhibits the biosynthesis of complex glycoproteins by inhibition of Golgi mannosidase II (1982), J. Biol. Chem., 257, 7936-7939.
[Tulsiani 1985] Tulsiani, D.R.P.; Broquist, H.P.; Touster, O. Marked differences in the swainsonine inhibition of rat liver lysosomal alpha-D-mannosidase, rat liver Golgi mannosidase II, and jack bean alpha-D-mannosidase (1985), Arch. Biochem. Biophys., 236, 427-434.
[Moremen 1986] Moremen, K.W.; Touster, O. Topology of mannosidase II in rat liver Golgi membranes and release of the catalytic domain by selective proteolysis (1986), J. Biol. Chem., 261, 10945-10951.
[Moremen 1985] Moremen, K.W.; Touster, O. Biosynthesis and modification of Golgi mannosidase II in HeLa and 3T3 cells (1985), J. Biol. Chem., 260, 6654-6662.
[Kaushal 1990] Kaushal, G.P.; Szumilo, T.; Pastuszak, I.; Elbein, A.D. Purification to homogeneity and properties of mannosidase II from mung bean seedlings (1990), Biochemistry, 29, 2168-2176.
[Tropea 1990] Tropea, J.E.; Kaushal, G.P.; Pastuszak, I.; Mitchell, M.; Aoyagi, T.; Molyneux, R.J.; Elbein, A.D. Mannostatin A, a new glycoprotein-processing inhibitor (1990), Biochemistry, 29, 10062-10069.
[Baron 1990] Baron, M.D.; Garoff, H. Mannosidase II and the 135-kDa Golgi-specific antigen recognized monoclonal antibody 53FC3 are the same dimeric protein (1990), J. Biol. Chem., 265, 19928-19931.
[Moremen 1991b] Moremen, K.W.; Robbins, P.W. Isolation, characterization, and expression of cDNAs encoding murine alpha-mannosidase II, a Golgi enzyme that controls conversion of high mannose to complex N-glycans (1991), J. Cell Biol., 115, 1521-1534.
[Altmann 1995] Altmann, F.; März, L. Processing of asparagine-linked oligosaccharides in insect cells: evidence for alpha-mannosidase II (1995), Glycoconj. J., 12, 150-155.
[Ren 1997] Ren, J.; Castellino, F.J.; Bretthauer, R.K. Purification and properties of alpha-mannosidase II from Golgi-like membranes of baculovirus-infected Spodoptera frugiperda (IPLB-SF-21AE) cells (1997), Biochem. J., 324, 951-956.
[Moremen 2002] Moremen, K.W. Golgi alpha-mannosidase II deficiency in vertebrate systems: implications for asparagine-linked oligosaccharide processing in mammals (2002), Biochim. Biophys. Acta, 1573, 225-235.
[Igdoura 1999] Igdoura, S.A.; Herscovics, A.; Lal, A.; Moremen, K.W.; Morales, C.R.; Hermo, L. alpha-Mannosidases involved in N-glycan processing show cell specificity and distinct subcompartmentalization within the Golgi apparatus of cells in the testis and epididymis (1999), Eur. J. Cell Biol., 78, 441-452.
[Francis 2002] Francis, B.R.; Paquin, L.; Weinkauf, C.; Jarvis, D.L. Biosynthesis and processing of Spodoptera frugiperda alpha-mannosidase III (2002), Glycobiology, 12, 369-377.
[Kawar 2001] Kawar, Z.; Karaveg, K.; Moremen, K.W.; Jarvis, D.L. Insect cells encode a class II alpha-mannosidase with unique properties (2001), J. Biol. Chem., 276, 16335-16340.
[Athanasopoulos 2005] Athanasopoulos, V.I.; Niranjan, K.; Rastall, R.A. The production, purification and characterization of two novel alpha-D-mannosidases from Aspergillus phoenicis (2005), Carbohydr. Res., 340, 609-617.
[Chida 2008] Chida, K.; Taguchi, M. Change in localization of alkaline phosphatase and mannosidase II by colchicine treatment of primary cultures of fetal rat hepatocytes (2008), Acta Histochem. Cytochem., 41, 1-5.
[Lu 2014] Lu, H.; Wang, S.S.; Wang, W.L.; Zhang, L.; Zhao, B.Y. Effect of swainsonine in Oxytropis kansuensis on Golgi alpha-mannosidase II expression in the brain tissues of Sprague-Dawley rats (2014), J. Agric. Food Chem., 62, 7407-7412.